Reaction class: N1c-N1d:*-O3a:C1a+C1a+C1a-C1a+C1a+C1a
KEGG reaction class RC00058 (atom-type changes at the reaction centre, the different atoms and the matched atoms)

## Substrate-product pairs
- Trimethylamine / Trimethylamine N-oxide

## Reactions
- Trimethylamine + 2 Ferricytochrome c + H2O <=> Trimethylamine N-oxide + 2 Ferrocytochrome c + 2 H+ (R02560)
- Trimethylamine + NADPH + H+ + Oxygen <=> Trimethylamine N-oxide + NADP+ + H2O (R05623)

## Pathways
- Methane metabolism (rn00680)
- Metabolic pathways (rn01100)
- Microbial metabolism in diverse environments (rn01120)

## Orthologs
- trimethylamine-N-oxide reductase (cytochrome c) [EC:1.7.2.3] (K07811)
- trimethylamine-N-oxide reductase (cytochrome c) [EC:1.7.2.3] (K07812)
- trimethylamine monooxygenase [EC:1.14.13.148] (K18277)
